Ortholog: E3 ubiquitin-protein ligase ZNF645
KEGG ortholog K15714
Symbol: ZNF645
EC: 2.3.2.27

## Functional classification
KEGG Orthology (KO) > Brite Hierarchies > Protein families: genetic information processing > Ubiquitin system
Enzymes > 2. Transferases > 2.3  Acyltransferases > 2.3.2  Aminoacyltransferases > 2.3.2.27  RING-type E3 ubiquitin transferase
Ubiquitin system > Ubiquitin ligases (E3) > Single Ring-finger type E3 > Other single Ring-finger type E3

## Genes in model organisms
Homo sapiens (human): CBLL2

## References
Liu YQ et al. Human RING finger protein ZNF645 is a novel testis-specific E3 ubiquitin ligase. Asian J Androl 12:658-66 (2010) PMID:20657603
